Metformin attenuates myocardial ischemia-reperfusion injury via up-regulation of antioxidant enzymes
Metformin attenuates myocardial ischemia-reperfusion injury via up-regulation of antioxidant enzymes. Xiaoling Wang, et al. PLoS One. 2017;12(8):e0182777. PMC5560646, Fig 8

Met protects heart against IR injury through the activation of AMPK/antioxidant enzymes signaling pathway.

Text mining of the figure suggests these Homo sapiens genes: PRKAA1, PRKAA2, PRKAG2, PRKAB2, PRKAG1, PRKAG3, PRKAB1, SLTM
